Organisms with evidence: Arabidopsis thaliana
Source: PlantCyc 17.0

Steps:
1. (3S)-2,3-epoxy-2,3-dihydrosqualene => thalianol (EC 5.4.99.31)
   enzyme: thalianol synthase [Arabidopsis thaliana], encoded by THAS1 (AT5G48010); evidence: PMID 18356490, 15125655, 15208422, 7505443, 9883589. Note: Thalianol synthase is one of 13 oxidosqualene cyclases predicted in the Arabidopsis genome. Some members of this family generate only one product, such as cycloartenol synthase, whereas others, such as lupeol synthase may produce a mixture of many compounds. Although THAS, has greater sequence similarity to oxidosqualenes that produce nonsteroidal pentacyclic tritepenes, it produces one major tricyclic terpene, thalianol, when provided with oxidosqualene in an experiment performed in crude yeast extract. This same compound is lost from thas1-1 mutants suggesting that THAS catalyzes the same reaction in vivo. A triterpene expoxide product is also formed in the in vitro reactions, but, there is no evidence that this product is produced in Arabidopsis. Both THAS transcript profiles and thalianol levels suggest that THAS is active primarily in roots.
2. thalianol + dioxygen + a reduced [NADPH-hemoprotein reductase] => 7β-hydroxythalianol + an oxidized [NADPH-hemoprotein reductase] + H2O (EC 1.14.14)
   enzyme: thalianol hydroxylase [Arabidopsis thaliana], encoded by THAH (AT5G48000); located in endoplasmic reticulum; evidence: PMID 18356490, 17073787. Note: Thalianol hydroxylase is a member of the CYP708 family of P450 proteins. This family may only be found in the Brassicaceae. This enzyme appears to be involved in the modification of the triterpene thalianol found in low levels in the roots of Arabidopsis plants. Although the enzyme has not been purified and tested in vitro, Arabidopsis plants with a mutation in the THAH gene have elevated levels of thalianol in their roots and no detectable levels of thalian-diol. In addition, overexpression of THAH and the thalianol synthase protein can lead to the ectopic production of thaliana-diol in Arabidopsis leaves. Although THAH adds a hydroxyl group to thalianol, the exact location of the hydroxylation is unknown. Four different carbon atoms on the B and C ring of thalianol may be the site of hydroxylation. In mutant plants that accumulate thaliana-diol in their roots (due to inactivation of the downstream enzyme, thalian-diol desaturase), three different isoforms are detected, suggesting that at least three of these potential sites may be hydroxylated in vivo. There are six different gene models predicted for this THAH gene. Only the longest model (At5g48000.1) has been over-expressed in leaves. This led to the production of only one thalian-diol isomer. The exact structure of this isomer and the functional importance of the other predicted THAH isoforms remain unknown.
3. 7β-hydroxythalianol + dioxygen + a reduced [NADPH-hemoprotein reductase] => desaturated 7β-hydroxythalianol + an oxidized [NADPH-hemoprotein reductase] + H2O (EC 1.14.19)
   enzyme: thalian-diol desaturase [Arabidopsis thaliana], encoded by THAD (AT5G47990); located in endoplasmic reticulum; evidence: PMID 18356490, 15208422. Note: Thalianol-diol desaturase is a member of the CYP705 family of P450 proteins. This family may only be found in the Brassicaceae. This enzyme appears to be involved in thalianol metabolism in the roots of Arabidopsis plants. A thad1-1 loss of function mutant has increased levels of thaliana-diol and no discernable levels of desaturated thalian-diol. A hydroxyl group may be present on one of four different carbons on thalian-diol (R, R1, R2, R3) and it is not clear which of these isomers act as the preferred substrate(s) for THAD in vivo or in vitro.

Genes (3): THAS1, THAH, THAD

Pathway name: thalianol and derivatives biosynthesis

Identifier: PWY-5992
Pathway class: Triterpenoid Biosynthesis
Linked pathways: (3S)-2,3-epoxy-2,3-dihydrosqualene -> epoxysqualene biosynthesis
Expected taxonomic range: Brassicaceae
References: PMID 18356490, 15208422

Summary:
Triterpene compounds are plant secondary metabolites that are often involved in plant defense and may also have beneficial effects when ingested by humans. They arise from numerous different cyclizations of 2,3-oxidosqualene catalyzed by various oxidosqualene cyclases (OSCs) [PMID 16581287, 17446857, 10536024]. Attempts to determine the functional specificity of members of the OSC family of enzymes in Arabidopsis led to the discovery that THAS produces thalianol when expressed in yeast [PMID 15208422]. Later studies with plants confirmed that this metabolite is present at low levels in Arabidopsis roots, and that THAS is required for its synthesis [PMID 18356490]. Characterization of plants with mutations in the two adjacent genes coding for enzymes from Brassicaceae-specific families of P450 proteins demonstrate that THAH and THAD further modify thalianol. Like the avenacin gene cluster found in oats, this set of three genes forms another operon-like group of metabolically-related enzymes [PMID 18356490]. The functional importance of this pathway is still under investigation. The three thalianol-related metabolites can be identified in Arabidopsis roots and an accumulation of thalianol and thalian-diol can increase root growth [PMID 18356490]. But, despite the expected role for triterpenes in plant defense, roots of thas, thad, and thah mutants do not appear more susceptible to a few strains of bacterial and plant pathogens that have been tested [PMID 18356490]. In addition, over-expression of THAS and THAD, leading to the ectopic production of thalianol and thalian-diol in aerial tissues can cause stunted plant growth [PMID 18356490]. Further work should help clarify the biological role of thalianol and its derivatives in Arabidopsis thaliana and related species.
